Rilmenidine
Homo sapiens, Comparative Toxicogenomics Database, MeSH D000077769

Rilmenidine binds to protein:
- ADRA2A (PMID 10217548)
